pgrR regulon
Escherichia coli str. K-12 substr. MG1655, Abasy Atlas

Regulator gene: b1328, DNA-binding transcriptional repressor PgrR

Repressed targets (8):
- tyrR (b1323), TyrR DNA-binding transcriptional dual regulator: strong evidence
- ymjD (b4673), small protein: strong evidence
- mpaA (b1326), murein tripeptide amidase A: strong evidence
- ycjX (b1321), conserved protein: strong evidence
- ycjY (b1327), predicted hydrolase: strong evidence
- ymjC (b4525), predicted oxidoreductase: strong evidence
- ycjF (b1322), conserved inner membrane protein: strong evidence
- ycjG (b1325), L-Ala-D/L-Glu epimerase: strong evidence
